Pathway figure: A Mapping of Drug Space from the Viewpoint of Small Molecule Metabolism
Paper: A Mapping of Drug Space from the Viewpoint of Small Molecule Metabolism. James Corey Adams, et al. PLoS Comput Biol. 2009 Aug;5(8):e1000474. PMC2727484, Figure 5

Caption: Canonical pathway representation of methicillin-resistant Staphylococcus aureus (MRSA) small molecule metabolism colored by expectation value of the best hit against MDDR. Reactions that are also present in humans have been faded. Layout based upon the Cytoscape 2.5 y-files hierarchical layout. Edge lengths are not significant. For ease of viewing, reactions are not labeled but can be identified in the interactive versions of the maps available at the online resource.
